MNXR207001: reaction in the MetaNetX namespace

Reaction: Torasemide-M5 (MNXM1560777) [side 1] + chloride (MNXM735978) [side 2] = Torasemide-M5 (MNXM1560777) [side 2] + chloride (MNXM735978) [side 1]
Mass and charge balanced. Transport between compartments.
Compounds:
- Torasemide-M5 (MNXM1560777; vmhM:tmdm5), C16H16N4O5S, charge -2, SMILES CC(C)[N-]C(=O)NS(=O)(=O)C1=CNC=CC1=NC1=CC=CC(C(=O)[O-])=C1
- chloride (MNXM735978; chebi:17996), Cl, charge -1, SMILES [Cl-]

The same reaction in each source database:
- VMH TMDM5OATt: Chloride [extracellular] + Torasemide-M5 [cytosol] => Chloride [cytosol] + Torasemide-M5 [extracellular]
